IMP biosynthesis via de novo pathway in Caldanaerobacter subterraneus subsp. tengcongensis (strain DSM 15242 / JCM 11007 / NBRC 100824 / MB4) (Thermoanaerobacter tengcongensis)

Class: Purine metabolism

Sub-pathway: 5-amino-1-(5-phospho-D-ribosyl)imidazole from N(2)-formyl-N(1)-(5-phospho-D-ribosyl)glycinamide
Step 1 of 2: Phosphoribosylformylglycinamidine synthase subunit PurL, gene purL (TTE0811), UniProt Q8RBK5, EC 6.3.5.3
  N(2)-formyl-N(1)-(5-phospho-beta-D-ribosyl)glycinamide + L-glutamine + ATP + H2O = 2-formamido-N(1)-(5-O-phospho-beta-D-ribosyl)acetamidine + L-glutamate + ADP + phosphate + H(+) [RHEA:17129]
  Location: Cytoplasm
  Function: Part of the phosphoribosylformylglycinamidine synthase complex involved in the purines biosynthetic pathway. Catalyzes the ATP-dependent conversion of formylglycinamide ribonucleotide (FGAR) and glutamine to yield formylglycinamidine ribonucleotide (FGAM) and glutamate. The FGAM synthase complex is composed of three subunits. PurQ produces an ammonia molecule by converting glutamine to glutamate. PurL transfers the ammonia molecule to FGAR to form FGAM in an ATP-dependent manner. PurS interacts with PurQ and PurL and is thought to assist in the transfer of the ammonia molecule from PurQ to PurL.
  Evidence for the pathway: by sequence model
Step 1 of 2: Phosphoribosylformylglycinamidine synthase subunit PurQ, gene purQ (TTE0810), UniProt Q8RBK6, EC 6.3.5.3, 3.5.1.2
  N(2)-formyl-N(1)-(5-phospho-beta-D-ribosyl)glycinamide + L-glutamine + ATP + H2O = 2-formamido-N(1)-(5-O-phospho-beta-D-ribosyl)acetamidine + L-glutamate + ADP + phosphate + H(+) [RHEA:17129]
  L-glutamine + H2O = L-glutamate + NH4(+) [RHEA:15889]
  Location: Cytoplasm
  Function: Part of the phosphoribosylformylglycinamidine synthase complex involved in the purines biosynthetic pathway. Catalyzes the ATP-dependent conversion of formylglycinamide ribonucleotide (FGAR) and glutamine to yield formylglycinamidine ribonucleotide (FGAM) and glutamate. The FGAM synthase complex is composed of three subunits. PurQ produces an ammonia molecule by converting glutamine to glutamate. PurL transfers the ammonia molecule to FGAR to form FGAM in an ATP-dependent manner. PurS interacts with PurQ and PurL and is thought to assist in the transfer of the ammonia molecule from PurQ to PurL.
  Evidence for the pathway: by sequence model
Step 2 of 2: Phosphoribosylformylglycinamidine cyclo-ligase, gene purM (TTE0590), UniProt Q8RC57, EC 6.3.3.1
  2-formamido-N(1)-(5-O-phospho-beta-D-ribosyl)acetamidine + ATP = 5-amino-1-(5-phospho-beta-D-ribosyl)imidazole + ADP + phosphate + H(+) [RHEA:23032]
  Location: Cytoplasm
  Evidence for the pathway: by sequence model

Sub-pathway: 5-amino-1-(5-phospho-D-ribosyl)imidazole-4-carboxamide from 5-amino-1-(5-phospho-D-ribosyl)imidazole-4-carboxylate
Step 1 of 2: Phosphoribosylaminoimidazole-succinocarboxamide synthase, gene purC (TTE0588), UniProt Q8RC58, EC 6.3.2.6
  5-amino-1-(5-phospho-D-ribosyl)imidazole-4-carboxylate + L-aspartate + ATP = (2S)-2-[5-amino-1-(5-phospho-beta-D-ribosyl)imidazole-4-carboxamido]succinate + ADP + phosphate + 2 H(+) [RHEA:22628]
  Evidence for the pathway: by sequence model

Sub-pathway: 5-formamido-1-(5-phospho-D-ribosyl)imidazole-4-carboxamide from 5-amino-1-(5-phospho-D-ribosyl)imidazole-4-carboxamide (10-formyl THF route)
Step 1 of 1: Bifunctional purine biosynthesis protein PurH, gene purH (TTE0592), UniProt Q8RC55, EC 2.1.2.3, 3.5.4.10
  (6R)-10-formyltetrahydrofolate + 5-amino-1-(5-phospho-beta-D-ribosyl)imidazole-4-carboxamide = 5-formamido-1-(5-phospho-D-ribosyl)imidazole-4-carboxamide + (6S)-5,6,7,8-tetrahydrofolate [RHEA:22192]
  IMP + H2O = 5-formamido-1-(5-phospho-D-ribosyl)imidazole-4-carboxamide [RHEA:18445]
  Evidence for the pathway: by sequence model

Sub-pathway: IMP from 5-formamido-1-(5-phospho-D-ribosyl)imidazole-4-carboxamide
Step 1 of 1: Bifunctional purine biosynthesis protein PurH, gene purH (TTE0592), UniProt Q8RC55, EC 2.1.2.3, 3.5.4.10
  (6R)-10-formyltetrahydrofolate + 5-amino-1-(5-phospho-beta-D-ribosyl)imidazole-4-carboxamide = 5-formamido-1-(5-phospho-D-ribosyl)imidazole-4-carboxamide + (6S)-5,6,7,8-tetrahydrofolate [RHEA:22192]
  IMP + H2O = 5-formamido-1-(5-phospho-D-ribosyl)imidazole-4-carboxamide [RHEA:18445]
  Evidence for the pathway: by sequence model

Sub-pathway: N(1)-(5-phospho-D-ribosyl)glycinamide from 5-phospho-alpha-D-ribose 1-diphosphate
Step 2 of 2: Phosphoribosylamine--glycine ligase, gene purD (TTE0593), UniProt Q8RC54, EC 6.3.4.13
  5-phospho-beta-D-ribosylamine + glycine + ATP = N(1)-(5-phospho-beta-D-ribosyl)glycinamide + ADP + phosphate + H(+) [RHEA:17453]
  Cofactors: Mg(2+), Mn(2+)
  Evidence for the pathway: by sequence model
